One subsystem of iEcDH1_1363, a genome-scale metabolic model of Escherichia coli DH1: 1 reaction.
The model file names no subsystems; reactions are grouped by the subsystem or pathway that their identifiers have in BiGG, VMH, KEGG or MetaCyc, so a group may be only a fragment of its pathway.

Boundary reactions, extracellular space, leaves the system: Arsenite.

Subsystem: arsenic detoxification (mammals)